Reaction: L-alanine + phosphonoacetaldehyde = (2-aminoethyl)phosphonate + pyruvate
Mass and charge balanced.

The same reaction in each source database:
- BiGG: L-Alanine + Phosphonoacetaldehyde = Pyruvate + 2-Aminoethylphosphonate
- KEGG: 2-Aminoethylphosphonate + Pyruvate <=> Phosphonoacetaldehyde + L-Alanine
- MetaCyc: (2-aminoethyl)phosphonate + pyruvate <=> phosphonoacetaldehyde + L-alanine
- Rhea: (2-aminoethyl)phosphonate + pyruvate = phosphonoacetaldehyde + L-alanine
- ModelSEED: Pyruvate + Ciliatine = L-Alanine + Phosphonoacetaldehyde
- VMH: Pyruvate + (2-Aminoethyl)phosphonate => L-alanine + Phosphonoacetaldehyde

Names: 2 aminoethylphosphonate pyruvate transaminase; (2-aminoethyl)phosphonate:pyruvate aminotransferase; phosphonoacetaldehyde transaminase; (2-Aminoethyl)phosphonate:pyruvate aminotransferase; (2-aminoethyl)phosphonate aminotransferase; (2-aminoethyl)phosphonate transaminase; (2-aminoethyl)phosphonic acid aminotransferase; 2-aminoethylphosphonate aminotransferase; 2-aminoethylphosphonate transaminase; 2-aminoethylphosphonate-pyruvate aminotransferase; 2-aminoethylphosphonate-pyruvate transaminase; AEP transaminase; AEPT; R04152; 2-aminoethylphosphonate--pyruvate transaminase
EC numbers: 2.6.1.37 (2-aminoethylphosphonate--pyruvate transaminase)
Source identifiers: BiGG AEPPYRTA, KEGG R04152, MetaCyc 2.6.1.37-RXN, Rhea 17021, ModelSEED rxn02900, VMH AEPPT
MetaNetX MNXR95497
